N(6)-methyl-L-lysyl(4)-[histone H3] (cpd42899) in ModelSEED biochemistry

Formed in:
- O2 + 2-Oxoglutarate + N(6),N(6)-dimethyl-L-lysyl(4)-[histone H3] <=> CO2 + Succinate + Formaldehyde + N(6)-methyl-L-lysyl(4)-[histone H3] (rxn54823)
- H2O + Sulfur-Acceptors + N(6),N(6)-dimethyl-L-lysyl(4)-[histone H3] <=> Formaldehyde + Donor-H2 + N(6)-methyl-L-lysyl(4)-[histone H3] (rxn54831)
- S-Adenosyl-L-methionine + L-lysyl(4)-[histone H3] <=> S-Adenosyl-homocysteine + H+ + N(6)-methyl-L-lysyl(4)-[histone H3] (rxn54835)
Consumed in:
- O2 + 2-Oxoglutarate + N(6)-methyl-L-lysyl(4)-[histone H3] <=> CO2 + Succinate + Formaldehyde + L-lysyl(4)-[histone H3] (rxn54824)
- H2O + Sulfur-Acceptors + N(6)-methyl-L-lysyl(4)-[histone H3] <=> Formaldehyde + Donor-H2 + L-lysyl(4)-[histone H3] (rxn54833)
- S-Adenosyl-L-methionine + N(6)-methyl-L-lysyl(4)-[histone H3] <=> S-Adenosyl-homocysteine + H+ + N(6),N(6)-dimethyl-L-lysyl(4)-[histone H3] (rxn54836)